MNXR150682: stemod-13(17)-ene,[reduced NADPH---hemoprotein reductase]:oxygen 19-oxidoreductase

Reaction: syn-Stemoden-19-oate (MNXM21947) + 3 [Oxidized NADPH---hemoprotein reductase] (MNXM729103) + 4 H2O (WATER) = stemod-13(17)-ene (MNXM4830) + 3 [Reduced NADPH---hemoprotein reductase] (MNXM728239) + 3 O2 (MNXM735438)
Not balanced or not checked.
Compounds:
- syn-Stemoden-19-oate (MNXM21947; keggC:C20208), C20H30O2, charge 0, SMILES C=C1CC[C@@]23C[C@@H]1C[C@@H]2CC[C@@H]1[C@]3(C)CCC[C@]1(C)C(=O)O
- [Oxidized NADPH---hemoprotein reductase] (MNXM729103; keggC:C03161)
- H2O (WATER; mnx:WATER), H2O, charge 0, SMILES [H]O[H]
- stemod-13(17)-ene (MNXM4830; chebi:50068), C20H32, charge 0, SMILES C=C1CC[C@@]23C[C@@H]1C[C@@H]2CC[C@H]1C(C)(C)CCC[C@@]13C
- [Reduced NADPH---hemoprotein reductase] (MNXM728239; keggC:C03024)
- O2 (MNXM735438; chebi:15379), O2, charge 0, SMILES O=O
EC numbers: 1.14.14.111 (9beta-pimara-7,15-diene oxidase)

The same reaction in each source database:
- KEGG R09921 (stemod-13(17)-ene,[reduced NADPH---hemoprotein reductase]:oxygen 19-oxidoreductase): Stemod-13(17)-ene + 3 Oxygen + 3 [Reduced NADPH---hemoprotein reductase] <=> syn-Stemoden-19-oate + 3 [Oxidized NADPH---hemoprotein reductase] + 4 H2O
